Regulated entity: NRARP
Type: protein
Organism: Homo sapiens
Identifier: Q7Z6K4
Protein name: Notch-regulated ankyrin repeat-containing protein

Curated causal relations that act on it:
- RBPJ/NOTCH (complex: NOTCH1, RBPJ, NOTCH) increases the expression of NRARP by transcriptional regulation.
  Evidence (PMID 11783997; Homo sapiens, myoblast, T-lymphocyte): These observations demonstrate that the nrarp gene is an evolutionarily conserved transcriptional target of the notch signaling pathway.